References for The Transcription-coupled TREX/TAP Nuclear mRNA Export Complex (TREX) Family (TC 3.A.22)

Cramer, P., A. Srebrow, S. Kadener, S. Werbajh, M. de la Mata, G. Melen, G. Nogués, and A.R. Kornblihtt. (2001). Coordination between transcription and pre-mRNA processing. FEBS Lett. 498: 179-182.
González-Aguilera, C., C. Tous, B. Gómez-González, P. Huertas, R. Luna, and A. Aguilera. (2008). The THP1-SAC3-SUS1-CDC31 complex works in transcription elongation-mRNA export preventing RNA-mediated genome instability. Mol. Biol. Cell 19: 4310-4318.
Lei, H., A.P. Dias, and R. Reed. (2011). Export and stability of naturally intronless mRNAs require specific coding region sequences and the TREX mRNA export complex. Proc. Natl. Acad. Sci. USA 108: 17985-17990.
Reed, R. and E. Hurt. (2002). A conserved mRNA export machinery coupled to pre-mRNA splicing. Cell 108: 523-531.
Rondón, A.G., S. Jimeno, and A. Aguilera. (2010). The interface between transcription and mRNP export: from THO to THSC/TREX-2. Biochim. Biophys. Acta. 1799: 533-538.
Shabalina, S.A., A.Y. Ogurtsov, A.N. Spiridonov, P.S. Novichkov, N.A. Spiridonov, and E.V. Koonin. (2010). Distinct patterns of expression and evolution of intronless and intron-containing mammalian genes. Mol Biol Evol 27: 1745-1749.